Olive Oil
Sus scrofa, Comparative Toxicogenomics Database, MeSH D000069463

Interactions in context:
- [PNLIP protein co-treated with CLPS protein] results in increased hydrolysis of Olive Oil (PMID 15158758)
